15-oxo-(5S,6R)-dihydroxy-(7E,9E,11Z)-eicosatrienoate (cpd40991) in ModelSEED biochemistry

formula C20H31O5, charge -1; SMILES CCCCCC(=O)CC/C=C\C=C\C=C\[C@@H](O)[C@@H](O)CCCC(=O)[O-]; InChIKey FPRPRBFSKMFXRV-JWVNNVTNSA-M

Synonyms: (5S,6R,7E,9E,11Z)-5,6-dihydroxy-15-oxoicosa-7,9,11-trienoate

ChEBI 78325

Formed in:
- NADH + H+ + 15-oxo-(5S,6R)-dihydroxy-(7E,9E,11Z,13E)-eicosatetraenoate => NAD + 15-oxo-(5S,6R)-dihydroxy-(7E,9E,11Z)-eicosatrienoate (rxn51409)
Consumed in:
- NADH + H+ + 15-oxo-(5S,6R)-dihydroxy-(7E,9E,11Z)-eicosatrienoate <=> NAD + (5S,6R,15S)-trihydroxy-(7E,9E,11Z)-eicosatrienoate (rxn51410)